Cdc50a (MGI:MGI:106402)
Organism: Mus musculus
Type: Gene Ontology causal activity model

Annotated activities:
- Cdc50a acts causally upstream of or within neuron projection development [GO_REF:0000008]
- Cdc50a acts causally upstream of or within phospholipid translocation [PMID 23269685]
- Cdc50a has protein binding; input Atp8a1 [PMID 23269685]